# moaABCDE

Organism: Escherichia coli K-12 MG1655
Source: RegulonDB 14.5
Location: 817044-819747, forward strand
Promoter sequences: the transcription start is the capital letter

Genes in order:
1. moaA (b0781): GTP 3',8'-cyclase
2. moaB (b0782): protein MoaB
3. moaC (b0783): cyclic pyranopterin monophosphate synthase
4. moaD (b0784): molybdopterin synthase sulfur carrier subunit
5. moaE (b0785): molybdopterin synthase catalytic subunit

Transcription units:
- moaA, moaB, moaC, moaD, moaE, from promoter moaAp2, start -130 from moaA, sequence catgattacatagcgaaagtgtggatggtaaaaatctcatttacacgctagtatcggcatAaccactaaacactctagcct; activated by ModE-molybdate, CsrA. Unrated evidence, PMID 8361352, 9044285, 40049517.
- moaB, moaC; repressed by Nac. Weak evidence, PMID 36685725.
- moaB, moaC, moaD, moaE, from promoter moaBp, start -78 from moaB, sequence cagcaacaggcgctggaagcgcgtatttcagcggcgctgcgggagaagaaacagacccatTtcctgcatcaaaacaacacc. Unrated evidence.
- moaA, moaB, moaC, moaD, moaE, from promoter moaAp1, start -217 from moaA, sequence gctatgcctccctgatgatgtatatcaaagtaaaaccgccattttcccttattctgtagcGaaatagcacgatcatgacgc; activated by FNR; repressed by CueR-Cu+. Unrated evidence, PMID 8361352, 9044285, 40049517.
